Pathway figure: Purine salvage pathway and HGprt function ()
Paper: Do clinical features of Lesch-Nyhan disease correlate more closely with hypoxanthine or guanine recycling?. David J. Schretlen, et al. J Inherit Metab Dis. ;39(1):85-91. PMC5903427, F1
Possible Homo sapiens genes, matched automatically to the figure's text: ASL, PNP, ADA

Caption: Purine salvage pathway and HGprt function (). Abbreviations: 5′ NT=5′-nucleotidase; AD=adenylate deaminase; ADA=adenosine deaminase; AK=adenosine kinase; AMP=adenosine monophosphate; ADP=adenosine diphosphate; ATP=adenosine triphosphate; APRT=adenine phosphoribosyltransferase; AS=adenylosuccinate; ASL=adenine succinate-synthetase/lyase; GMP=guanosine monophosphate; GA=guanase; GDP=guanosine diphosphate; GTP=guanosine triphosphate; HPRT=hypoxanthine phosphorybosyltransferase (same as HGprt); IDH=IMP dehydrogenase; IMP=inosine monophosphate; PNP=purine nucleoside phosphorylase; PRPP=phosphoribosyl pyrophosphate XMP=xanthosine monophosphate; XO=xanthine oxidase
